Reaction: CMP + Phosphatidylethanolamine (ecoli) = CDP-ethanolamine + 1,2-Diacyl-sn-glycerol
Not balanced or not checked.
Compounds:
- CMP (MNXM1103302; chebi:60377), C9H12N3O8P, charge -2, SMILES NC1=NC(=O)N([C@@H]2O[C@H](COP(=O)([O-])[O-])[C@@H](O)[C@H]2O)C=C1
- Phosphatidylethanolamine (ecoli) (MNXM91271; biggM:pe_EC)
- CDP-ethanolamine (MNXM1103456; chebi:57876), C11H19N4O11P2, charge -1, SMILES NC1=NC(=O)N([C@@H]2O[C@H](COP(=O)([O-])OP(=O)([O-])OCC[NH3+])[C@@H](O)[C@H]2O)C=C1
- 1,2-Diacyl-sn-glycerol (MNXM738571; seedM:cpd11423), C5H6O5*2, charge 0, SMILES [*]C(=O)OCC(CO)OC([*])=O

The same reaction in each source database:
- ModelSEED: CMP + H+ + Phosphatidylethanolamine (Ecoli) = CDPethanolamine + 1,2-Diacyl-sn-glycerol

Names: ethanolamine phosphotransferase; PEPT_EC; ethanolaminephosphotransferase
EC numbers: 2.7.8.1 (ethanolaminephosphotransferase)
Source identifiers: ModelSEED rxn10077
MetaNetX MNXR136164
